Organism: Pongo abelii (Sumatran orangutan) (Pongo pygmaeus abelii)

Sub-pathway: hypotaurine from L-cysteine
Step 1 of 2: Cysteine dioxygenase type 1, gene CDO1, UniProt Q5RBQ7, EC 1.13.11.20
  L-cysteine + O2 => 3-sulfino-L-alanine + H(+) [RHEA:20441]
  Cofactors: Fe cation, Ni(2+), Zn(2+)
  Function: Rate-limiting enzyme of the cysteine catabolic process to taurine, which catalyzes the oxidation of cysteine to cysteine sulfinic acid with addition of molecular dioxygen.

Pathway: taurine biosynthesis (organosulfur biosynthesis) in Pongo abelii (Sumatran orangutan) (Pongo pygmaeus abelii).
